Organism: Homo sapiens
Source: UniProt_topology, locational category of intercellular communication

Members (5205):
1. OPN1MW2, OPN1MW3, OPN1SW, OPN3, OPN4, OPN5, OPRD1, OPRK1, OPRL1, OPRM1, OR10A2, OR10A3, OR10A4, OR10A5, OR10A6, OR10A7, OR10AC1, OR10AD1, OR10AG1, OR10C1, OR10D3, OR10D4P, OR10G2, OR10G3, OR10G4, OR10G6, OR10G7, OR10G8, OR10G9, OR10H1, OR10H2, OR10H3, OR10H4, OR10H5, OR10J1, OR10J3, OR10J4, OR10J5, OR10J6P, OR10K1, OR10K2, OR10P1, OR10Q1, OR10R2, OR10S1, OR10T2, OR10V1, OR10W1, OR10X1, OR10Z1
2. OR11A1, OR11G2, OR11H1, OR11H12, OR11H2, OR11H4, OR11H6, OR11H7, OR11L1, OR12D1, OR12D2, OR12D3, OR13A1, OR13C2, OR13C3, OR13C4, OR13C5, OR13C6P, OR13C7, OR13C8, OR13C9, OR13D1, OR13F1, OR13G1, OR13H1, OR13J1, OR14A16, OR14A2, OR14C36, OR14I1, OR14J1, OR14K1, OR14L1, OR1A1, OR1A2, OR1B1, OR1C1, OR1D2, OR1D4, OR1D5, OR1E1, OR1E2, OR1E3, OR1F1, OR1F12P, OR1F2P, OR1G1, OR1I1, OR1J1, OR1J2
3. OR1J4, OR1K1, OR1L1, OR1L3, OR1L4, OR1L6, OR1L8, OR1M1, OR1N1, OR1N2, OR1P1, OR1Q1, OR1S1, OR1S2, OR2A1, OR2A12, OR2A14, OR2A2, OR2A25, OR2A4, OR2A5, OR2A7, OR2AE1, OR2AG1, OR2AG2, OR2AJ1, OR2AK2, OR2AP1, OR2AT4, OR2B11, OR2B2, OR2B3, OR2B6, OR2B8, OR2C1, OR2C3, OR2D2, OR2D3, OR2F1, OR2F2, OR2G2, OR2G3, OR2G6, OR2H1, OR2H2, OR2I1, OR2J1, OR2J2, OR2J3, OR2K2
4. OR2L13, OR2L2, OR2L3, OR2L5, OR2L8, OR2M2, OR2M3, OR2M4, OR2M5, OR2M7, OR2S2, OR2T1, OR2T10, OR2T11, OR2T12, OR2T2, OR2T27, OR2T29, OR2T3, OR2T33, OR2T34, OR2T35, OR2T4, OR2T5, OR2T6, OR2T7, OR2T8, OR2V1, OR2V2, OR2W1, OR2W3, OR2W5P, OR2W6P, OR2Y1, OR2Z1, OR3A1, OR3A2, OR3A3, OR3A4P, OR4A15, OR4A16, OR4A47, OR4A4P, OR4A5, OR4A8, OR4B1, OR4C11, OR4C12, OR4C13, OR4C15
5. OR4C16, OR4C3, OR4C45, OR4C46, OR4C5, OR4C6, OR4D1, OR4D10, OR4D11, OR4D2, OR4D5, OR4D6, OR4D9, OR4E1, OR4E2, OR4F15, OR4F17, OR4F21, OR4F3, OR4F4, OR4F5, OR4F6, OR4K1, OR4K13, OR4K14, OR4K15, OR4K17, OR4K2, OR4K3, OR4K5, OR4L1, OR4M1, OR4M2, OR4M2B, OR4N2, OR4N4, OR4N4C, OR4N5, OR4P4, OR4Q2, OR4Q3, OR4S1, OR4S2, OR4X1, OR4X2, OR51A2, OR51A4, OR51A7, OR51B2, OR51B4
6. OR51B5, OR51B6, OR51C1, OR51D1, OR51E1, OR51E2, OR51F1, OR51F2, OR51G1, OR51G2, OR51H1, OR51I1, OR51I2, OR51J1, OR51L1, OR51M1, OR51Q1, OR51S1, OR51T1, OR51V1, OR52A1, OR52A4P, OR52A5, OR52B2, OR52B4, OR52B6, OR52D1, OR52E1, OR52E2, OR52E4, OR52E5, OR52E6, OR52E8, OR52H1, OR52I1, OR52I2, OR52J3, OR52K1, OR52K2, OR52L1, OR52L2P, OR52M1, OR52N1, OR52N2, OR52N4, OR52N5, OR52P1, OR52R1, OR52W1, OR52Z1P
7. OR56A1, OR56A3, OR56A4, OR56A5, OR56B1, OR56B2, OR56B4, OR5A1, OR5A2, OR5AC1, OR5AC2, OR5AK2, OR5AK3P, OR5AL1, OR5AN1, OR5AP2, OR5AR1, OR5AS1, OR5AU1, OR5B12, OR5B17, OR5B2, OR5B21, OR5B3, OR5BS1, OR5C1, OR5D13, OR5D14, OR5D16, OR5D18, OR5F1, OR5G3, OR5H1, OR5H14, OR5H15, OR5H2, OR5H6, OR5H8, OR5I1, OR5J2, OR5K1, OR5K2, OR5K3, OR5K4, OR5L1, OR5L2, OR5M1, OR5M10, OR5M11, OR5M3
8. OR5M8, OR5M9, OR5P2, OR5P3, OR5T1, OR5T2, OR5T3, OR5V1, OR5W2, OR6A2, OR6B1, OR6B2, OR6B3, OR6C1, OR6C2, OR6C3, OR6C4, OR6C6, OR6C65, OR6C68, OR6C70, OR6C74, OR6C75, OR6C76, OR6F1, OR6J1, OR6K2, OR6K3, OR6K6, OR6M1, OR6N1, OR6N2, OR6P1, OR6Q1, OR6S1, OR6T1, OR6V1, OR6X1, OR6Y1, OR7A10, OR7A17, OR7A2P, OR7A5, OR7C1, OR7C2, OR7D2, OR7D4, OR7E24, OR7G1, OR7G2
9. OR7G3, OR8A1, OR8B12, OR8B2, OR8B3, OR8B4, OR8B8, OR8D1, OR8D2, OR8D4, OR8G1, OR8G2P, OR8G3, OR8G5, OR8H1, OR8H2, OR8H3, OR8I2, OR8J1, OR8J2, OR8J3, OR8K1, OR8K3, OR8K5, OR8S1, OR8U1, OR8U3, OR8U8, OR8U9, OR9A1P, OR9A2, OR9A4, OR9G1, OR9G4, OR9G9, OR9H1, OR9I1, OR9K2, OR9Q1, OR9Q2, ORAI1, ORAI2, ORAI3, ORMDL1, ORMDL2, ORMDL3, OSBPL5, OSBPL8, OSMR, OST4
10. OSTC, OSTM1, OTOF, OTOP1, OTOP2, OTOP3, OXA1L, OXER1, OXGR1, OXTR, P2RX1, P2RX2, P2RX3, P2RX4, P2RX5, P2RX6, P2RX7, P2RY1, P2RY10, P2RY11, P2RY12, P2RY13, P2RY14, P2RY2, P2RY4, P2RY6, P2RY8, P4HTM, PACC1, PAG1, PAM, PANX1, PANX2, PANX3, PAPPA-AS1, PAQR3, PAQR4, PAQR5, PAQR6, PAQR7, PAQR8, PAQR9, PARL, PARM1, PARP16, PCDH1, PCDH10, PCDH11X, PCDH11Y, PCDH12
11. PCDH15, PCDH17, PCDH18, PCDH19, PCDH20, PCDH7, PCDH8, PCDH9, PCDHA1, PCDHA10, PCDHA11, PCDHA12, PCDHA13, PCDHA2, PCDHA3, PCDHA4, PCDHA5, PCDHA6, PCDHA7, PCDHA8, PCDHA9, PCDHAC1, PCDHAC2, PCDHB1, PCDHB10, PCDHB11, PCDHB12, PCDHB13, PCDHB14, PCDHB15, PCDHB16, PCDHB18P, PCDHB2, PCDHB3, PCDHB4, PCDHB5, PCDHB6, PCDHB7, PCDHB8, PCDHB9, PCDHGA1, PCDHGA10, PCDHGA11, PCDHGA12, PCDHGA2, PCDHGA3, PCDHGA4, PCDHGA5, PCDHGA6, PCDHGA7
12. PCDHGA8, PCDHGA9, PCDHGB1, PCDHGB2, PCDHGB3, PCDHGB4, PCDHGB5, PCDHGB6, PCDHGB7, PCDHGC3, PCDHGC4, PCDHGC5, PCNX1, PCNX2, PCNX3, PCNX4, PCSK4, PCSK5, PCSK7, PDCD1, PDCD1LG2, PDE3A, PDE3B, PDGFRA, PDGFRB, PDPN, PDZD8, PDZK1IP1, PEAR1, PECAM1, PEDS1, PEMT, PERP, PET100, PEX10, PEX11A, PEX11B, PEX11G, PEX12, PEX13, PEX14, PEX16, PEX2, PEX26, PEX3, PGAM5, PGAP1, PGAP2, PGAP3, PGAP4
13. PGAP6, PGRMC1, PGRMC2, PHEX, PHTF1, PHTF2, PIANP, PIEZO1, PIEZO2, PIGA, PIGB, PIGBOS1, PIGC, PIGF, PIGG, PIGK, PIGL, PIGM, PIGN, PIGO, PIGP, PIGQ, PIGR, PIGS, PIGT, PIGU, PIGV, PIGW, PIGX, PIGY, PIGZ, PIK3IP1, PILRA, PILRB, PINK1, PIP4P1, PIP4P2, PIRT, PISD, PKD1, PKD1L1, PKD1L2, PKD1L3, PKD2, PKD2L1, PKD2L2, PKDREJ, PKHD1, PKHD1L1, PLA2G6
14. PLA2R1, PLAAT1, PLAAT2, PLAAT3, PLAAT4, PLB1, PLD3, PLD4, PLD5, PLD6, PLGRKT, PLLP, PLN, PLP1, PLP2, PLPP1, PLPP2, PLPP3, PLPP4, PLPP5, PLPP6, PLPP7, PLPPR1, PLPPR2, PLPPR3, PLPPR4, PLPPR5, PLSCR1, PLSCR2, PLSCR3, PLSCR4, PLVAP, PLXDC1, PLXDC2, PLXNA1, PLXNA2, PLXNA3, PLXNA4, PLXNB1, PLXNB2, PLXNB3, PLXNC1, PLXND1, PMEL, PMEPA1, PMIS2, PMP22, PNLDC1, PNPLA2, PNPLA3
15. PNPLA6, PNPLA7, PNPLA8, PODXL, PODXL2, POM121, POM121C, POMGNT1, POMGNT2, POMK, POMT1, POMT2, POPDC1, POPDC2, POPDC3, POR, PORCN, PPM1L, PPP1R3A, PPP1R3F, PRAF2, PREB, PRF1, PRIMA1, PRLHR, PRLR, PRNP, PROCR, PROKR1, PROKR2, PROM1, PROM2, PRPH2, PRR7, PRRG1, PRRG2, PRRG3, PRRG4, PRRT1, PRRT1B, PRRT2, PRRT3, PRRT4, PRSS8, PRTG, PSD2, PSEN1, PSEN2, PSENEN, PTAFR
16. PTCH1, PTCH2, PTCHD1, PTCHD3, PTCHD4, PTCRA, PTDSS1, PTDSS2, PTGDR, PTGDR2, PTGER1, PTGER2, PTGER3, PTGER4, PTGES, PTGES2, PTGFR, PTGFRN, PTGIR, PTGIS, PTH1R, PTH2R, PTK7, PTPN5, PTPRA, PTPRB, PTPRC, PTPRCAP, PTPRD, PTPRE, PTPRF, PTPRG, PTPRH, PTPRJ, PTPRK, PTPRM, PTPRN, PTPRN2, PTPRO, PTPRQ, PTPRR, PTPRS, PTPRT, PTPRU, PTPRZ1, PTRH2, PTTG1IP, PTTG1IP2, PVR, PVRIG
17. PXMP2, PXMP4, PXYLP1, QPCTL, QRFPR, QSOX1, QSOX2, RAB5IF, RABAC1, RAET1E, RAET1G, RAMP1, RAMP2, RAMP3, RARRES1, RCE1, RDH10, RDH11, RDH16, RDH5, RDH8, REELD1, REEP1, REEP2, REEP3, REEP4, REEP5, REEP6, RELL1, RELL2, RELT, RER1, RET, RETREG1, RETREG2, RETREG3, RFNG, RFT1, RGR, RGS9BP, RGSL1, RHAG, RHBDD1, RHBDD2, RHBDD3, RHBDF1, RHBDF2, RHBDL1, RHBDL2, RHBDL3
18. RHBG, RHCE, RHCG, RHD, RHEX, RHO, RHOT1, RHOT2, RIC3, RMDN2, RMDN3, RNASEK, RNF103, RNF112, RNF121, RNF122, RNF128, RNF13, RNF130, RNF133, RNF139, RNF144A, RNF144B, RNF145, RNF148, RNF149, RNF150, RNF152, RNF167, RNF170, RNF175, RNF180, RNF182, RNF183, RNF185, RNF186, RNF19A, RNF19B, RNF215, RNF217, RNF222, RNF223, RNF225, RNF228, RNF24, RNF26, RNF32-DT, RNF43, RNF5, RNFT1
19. RNFT2, ROBO1, ROBO2, ROBO3, ROM1, ROMO1, ROR1, ROR2, ROS1, RPN1, RPN2, RPP38-DT, RPRM, RPRML, RRBP1, RRH, RRP12, RTL1, RTN1, RTN2, RTN4, RTP1, RTP2, RTP3, RTP4, RTP5, RUSF1, RXFP1, RXFP2, RXFP3, RXFP4, RXYLT1, RYK, RYR1, RYR2, RYR3, S1PR1, S1PR2, S1PR3, S1PR4, S1PR5, SACM1L, SAMD8, SARAF, SC5D, SCAI, SCAMP1, SCAMP2, SCAMP3, SCAMP4
20. SCAMP5, SCAP, SCARA3, SCARA5, SCARB1, SCARB2, SCARF1, SCARF2, SCART1, SCD, SCD5, SCIMP, SCN10A, SCN11A, SCN1A, SCN1B, SCN2A, SCN2B, SCN3A, SCN3B, SCN4A, SCN4B, SCN5A, SCN7A, SCN8A, SCN9A, SCNN1A, SCNN1B, SCNN1D, SCNN1G, SCO1, SCO2, SCTR, SDC1, SDC2, SDC3, SDC4, SDHC, SDHD, SDIM1, SDK1, SDK2, SDR16C5, SDR42E1, SEC11A, SEC11B, SEC11C, SEC22A, SEC22B, SEC22C
21. SEC61A1, SEC61A2, SEC61B, SEC61G, SEC62, SEC63, SECTM1, SEL1L, SEL1L2, SEL1L3, SELE, SELENOI, SELENOK, SELENOS, SELENOT, SELL, SELP, SELPLG, SEMA4A, SEMA4B, SEMA4C, SEMA4D, SEMA4F, SEMA4G, SEMA5A, SEMA5B, SEMA6A, SEMA6B, SEMA6C, SEMA6D, SERAC1, SERINC1, SERINC2, SERINC3, SERINC4, SERINC5, SERP1, SERP2, SERTM1, SERTM2, SEZ6, SEZ6L, SEZ6L2, SFT2D1, SFT2D2, SFT2D3, SFXN1, SFXN2, SFXN3, SFXN4
22. SFXN5, SGCA, SGCB, SGCD, SGCE, SGCG, SGCZ, SGMS1, SGMS2, SGPL1, SGPP1, SGPP2, SHISA2, SHISA3, SHISA4, SHISA5, SHISA6, SHISA7, SHISA8, SHISA9, SHISAL1, SHISAL2A, SHISAL2B, SI, SIDT1, SIDT2, SIGIRR, SIGLEC1, SIGLEC10, SIGLEC11, SIGLEC12, SIGLEC14, SIGLEC15, SIGLEC16, SIGLEC5, SIGLEC6, SIGLEC7, SIGLEC8, SIGLEC9, SIGLECL1, SIGMAR1, SIRPA, SIRPB1, SIRPB2, SIRPG, SIT1, SLAMF1, SLAMF6, SLAMF7, SLAMF8
23. SLAMF9, SLC10A1, SLC10A2, SLC10A3, SLC10A4, SLC10A5, SLC10A6, SLC10A7, SLC11A1, SLC11A2, SLC12A1, SLC12A2, SLC12A3, SLC12A4, SLC12A5, SLC12A6, SLC12A7, SLC12A8, SLC12A9, SLC13A1, SLC13A2, SLC13A3, SLC13A4, SLC13A5, SLC14A1, SLC14A2, SLC15A1, SLC15A2, SLC15A3, SLC15A4, SLC15A5, SLC16A1, SLC16A10, SLC16A11, SLC16A12, SLC16A13, SLC16A14, SLC16A2, SLC16A3, SLC16A4, SLC16A5, SLC16A6, SLC16A7, SLC16A8, SLC16A9, SLC17A1, SLC17A2, SLC17A3, SLC17A4, SLC17A5
24. SLC17A6, SLC17A7, SLC17A8, SLC17A9, SLC18A1, SLC18A2, SLC18A3, SLC18B1, SLC19A1, SLC19A2, SLC19A3, SLC1A1, SLC1A2, SLC1A3, SLC1A4, SLC1A5, SLC1A6, SLC1A7, SLC20A1, SLC20A2, SLC22A1, SLC22A10, SLC22A11, SLC22A12, SLC22A13, SLC22A14, SLC22A15, SLC22A16, SLC22A17, SLC22A2, SLC22A20P, SLC22A23, SLC22A24, SLC22A25, SLC22A3, SLC22A31, SLC22A4, SLC22A5, SLC22A6, SLC22A7, SLC22A8, SLC22A9, SLC23A1, SLC23A2, SLC23A3, SLC24A1, SLC24A2, SLC24A3, SLC24A4, SLC24A5
25. SLC25A1, SLC25A10, SLC25A11, SLC25A12, SLC25A13, SLC25A14, SLC25A15, SLC25A16, SLC25A17, SLC25A18, SLC25A19, SLC25A2, SLC25A20, SLC25A21, SLC25A22, SLC25A23, SLC25A24, SLC25A25, SLC25A26, SLC25A27, SLC25A28, SLC25A29, SLC25A3, SLC25A30, SLC25A31, SLC25A32, SLC25A33, SLC25A34, SLC25A35, SLC25A36, SLC25A37, SLC25A38, SLC25A39, SLC25A4, SLC25A40, SLC25A41, SLC25A42, SLC25A43, SLC25A44, SLC25A45, SLC25A46, SLC25A47, SLC25A48, SLC25A5, SLC25A51, SLC25A52, SLC25A53, SLC25A6, SLC26A1, SLC26A10P
26. SLC26A11, SLC26A2, SLC26A3, SLC26A4, SLC26A5, SLC26A6, SLC26A7, SLC26A8, SLC26A9, SLC27A1, SLC27A2, SLC27A3, SLC27A4, SLC27A5, SLC27A6, SLC28A1, SLC28A2, SLC28A3, SLC29A1, SLC29A2, SLC29A3, SLC29A4, SLC2A1, SLC2A10, SLC2A11, SLC2A12, SLC2A13, SLC2A14, SLC2A2, SLC2A3, SLC2A4, SLC2A5, SLC2A6, SLC2A7, SLC2A8, SLC2A9, SLC30A1, SLC30A10, SLC30A2, SLC30A3, SLC30A4, SLC30A5, SLC30A6, SLC30A7, SLC30A8, SLC30A9, SLC31A1, SLC31A2, SLC32A1, SLC33A1
27. SLC34A1, SLC34A2, SLC34A3, SLC35A1, SLC35A2, SLC35A3, SLC35A4, SLC35A5, SLC35B1, SLC35B2, SLC35B3, SLC35B4, SLC35C1, SLC35C2, SLC35D1, SLC35D2, SLC35D3, SLC35E1, SLC35E2A, SLC35E2B, SLC35E3, SLC35E4, SLC35F1, SLC35F2, SLC35F3, SLC35F4, SLC35F5, SLC35F6, SLC35G1, SLC35G2, SLC35G3, SLC35G4, SLC35G5, SLC35G6, SLC36A1, SLC36A2, SLC36A3, SLC36A4, SLC37A1, SLC37A2, SLC37A3, SLC37A4, SLC38A1, SLC38A10, SLC38A11, SLC38A2, SLC38A3, SLC38A4, SLC38A5, SLC38A6
28. SLC38A7, SLC38A8, SLC38A9, SLC39A1, SLC39A10, SLC39A11, SLC39A12, SLC39A13, SLC39A14, SLC39A2, SLC39A3, SLC39A4, SLC39A5, SLC39A6, SLC39A7, SLC39A8, SLC39A9, SLC3A1, SLC3A2, SLC40A1, SLC41A1, SLC41A2, SLC41A3, SLC43A1, SLC43A2, SLC43A3, SLC44A1, SLC44A2, SLC44A3, SLC44A4, SLC44A5, SLC45A1, SLC45A2, SLC45A3, SLC45A4, SLC46A1, SLC46A2, SLC46A3, SLC47A1, SLC47A2, SLC48A1, SLC49A3, SLC49A4, SLC4A1, SLC4A10, SLC4A11, SLC4A2, SLC4A3, SLC4A4, SLC4A5
29. SLC4A7, SLC4A8, SLC4A9, SLC50A1, SLC51A, SLC51B, SLC52A1, SLC52A2, SLC52A3, SLC5A1, SLC5A10, SLC5A11, SLC5A12, SLC5A2, SLC5A3, SLC5A4, SLC5A5, SLC5A6, SLC5A7, SLC5A8, SLC5A9, SLC66A1, SLC66A2, SLC66A3, SLC67A1, SLC6A1, SLC6A11, SLC6A12, SLC6A13, SLC6A14, SLC6A15, SLC6A16, SLC6A17, SLC6A18, SLC6A19, SLC6A2, SLC6A20, SLC6A3, SLC6A4, SLC6A5, SLC6A6, SLC6A7, SLC6A8, SLC6A9, SLC7A1, SLC7A10, SLC7A11, SLC7A13, SLC7A14, SLC7A2
30. SLC7A3, SLC7A4, SLC7A5, SLC7A5P1, SLC7A5P2, SLC7A6, SLC7A7, SLC7A8, SLC7A9, SLC8A1, SLC8A2, SLC8A3, SLC8B1, SLC9A1, SLC9A2, SLC9A3, SLC9A4, SLC9A5, SLC9A6, SLC9A7, SLC9A8, SLC9A9, SLC9B1, SLC9B1P1, SLC9B2, SLC9C1, SLC9C2, SLCO1A2, SLCO1B1, SLCO1B3, SLCO1B3-SLCO1B7, SLCO1B7, SLCO1C1, SLCO2A1, SLCO2B1, SLCO3A1, SLCO4A1, SLCO4C1, SLCO5A1, SLCO6A1, SLFN12L, SLITRK1, SLITRK2, SLITRK3, SLITRK4, SLITRK5, SLITRK6, SLMAP, SLN, SMAGP
31. SMCO1, SMCO2, SMCO3, SMCO4, SMDT1, SMIM1, SMIM10, SMIM11, SMIM12, SMIM13, SMIM14, SMIM15, SMIM17, SMIM18, SMIM19, SMIM2, SMIM20, SMIM21, SMIM22, SMIM23, SMIM24, SMIM26, SMIM27, SMIM28, SMIM29, SMIM3, SMIM30, SMIM31, SMIM32, SMIM33, SMIM34, SMIM35, SMIM36, SMIM38, SMIM39, SMIM40, SMIM41, SMIM42, SMIM43, SMIM44, SMIM45, SMIM46, SMIM47, SMIM5, SMIM7, SMIM8, SMIM9, SMLR1, SMO, SMPD2
32. SMPD4, SNN, SNORC, SNPH, SNX14, SOAT1, SOAT2, SORCS1, SORCS2, SORCS3, SORL1, SORT1, SPAAR, SPACA1, SPACA3, SPACA6, SPAG4, SPATA25, SPATA31A1, SPATA31A3, SPATA31A5, SPATA31A6, SPATA31A7, SPATA31C1, SPATA31C2, SPATA31D1, SPATA31D3, SPATA31D4, SPATA31E1, SPATA31F1, SPATA31F3, SPATA31J1, SPATA9, SPCS1, SPCS2, SPCS3, SPEM1, SPEM2, SPEM3, SPG7, SPINT2, SPN, SPNS1, SPNS2, SPNS3, SPPL2A, SPPL2B, SPPL2C, SPPL3, SPRING1
33. SPTLC1, SPTLC2, SPTLC3, SPTSSA, SPTSSB, SRD5A1, SRD5A2, SRD5A3, SREBF1, SREBF2, SRPRB, SSMEM1, SSPN, SSR1, SSR2, SSR3, SSR4, SSTR1, SSTR2, SSTR3, SSTR4, SSTR5, ST14, ST3GAL1, ST3GAL2, ST3GAL3, ST3GAL4, ST3GAL5, ST3GAL6, ST6GAL1, ST6GAL2, ST6GALNAC1, ST6GALNAC2, ST6GALNAC3, ST6GALNAC4, ST6GALNAC5, ST6GALNAC6, ST7, ST7L, ST8SIA1, ST8SIA2, ST8SIA3, ST8SIA4, ST8SIA5, ST8SIA6, STAB1, STAB2, STARD3, STARD3NL, STBD1
34. STEAP1, STEAP1B, STEAP2, STEAP3, STEAP4, STIM1, STIM2, STIMATE, STING1, STMP1, STOML1, STOML3, STRA6, STRIT1, STS, STT3A, STT3B, STUM, STX10, STX12, STX16, STX17, STX18, STX1A, STX1B, STX2, STX3, STX4, STX5, STX6, STX7, STX8, STYK1, SUCNR1, SUCO, SUN1, SUN2, SUN3, SUN5, SURF1, SURF4, SUSD1, SUSD2, SUSD3, SUSD4, SUSD5, SUSD6, SV2A, SV2B, SV2C
35. SVOP, SVOPL, SYBU, SYNDIG1, SYNDIG1L, SYNE1, SYNE2, SYNE3, SYNE4, SYNGR1, SYNGR2, SYNGR3, SYNGR4, SYNJ2BP, SYNPR, SYP, SYPL1, SYPL2, SYS1, SYT1, SYT10, SYT11, SYT12, SYT13, SYT14, SYT15, SYT2, SYT3, SYT4, SYT5, SYT6, SYT7, SYT8, SYT9, SYVN1, TAAR1, TAAR2, TAAR3P, TAAR5, TAAR6, TAAR8, TAAR9, TACR1, TACR2, TACR3, TACSTD2, TANGO6, TAOK2, TAP1, TAP2
36. TAPBP, TAPBPL, TAPT1, TARM1, TAS1R1, TAS1R2, TAS1R3, TAS2R1, TAS2R10, TAS2R13, TAS2R14, TAS2R16, TAS2R19, TAS2R2, TAS2R20, TAS2R3, TAS2R30, TAS2R31, TAS2R33, TAS2R36, TAS2R38, TAS2R39, TAS2R4, TAS2R40, TAS2R41, TAS2R42, TAS2R43, TAS2R45, TAS2R46, TAS2R5, TAS2R50, TAS2R60, TAS2R7, TAS2R8, TAS2R9, TBC1D20, TBC1D9B, TBXA2R, TBXAS1, TCIRG1, TCP11, TCTA, TCTN2, TCTN3, TECR, TECRL, TEDDM1, TEK, TENM1, TENM2
37. TENM3, TENM4, TEX2, TEX261, TEX264, TEX28, TEX29, TEX38, TEX46, TEX50, TEX51, TFR2, TFRC, TGFA, TGFBR1, TGFBR2, TGFBR3, TGFBR3L, TGOLN2, THBD, THSD1, THSD7A, THSD7B, TIE1, TIGIT, TIMD4, TIMM17A, TIMM17B, TIMM21, TIMM22, TIMM23, TIMM23B, TIMM29, TIMM50, TIMMDC1, TLCD1, TLCD2, TLCD3A, TLCD3B, TLCD4, TLCD5, TLR1, TLR10, TLR2, TLR3, TLR4, TLR5, TLR6, TLR7, TLR8
38. TLR9, TM2D1, TM2D2, TM2D3, TM4SF1, TM4SF18, TM4SF19, TM4SF20, TM4SF4, TM4SF5, TM6SF1, TM6SF2, TM7SF2, TM7SF3, TM9SF1, TM9SF2, TM9SF3, TM9SF4, TMBIM1, TMBIM4, TMBIM6, TMC1, TMC2, TMC3, TMC4, TMC5, TMC6, TMC7, TMC8, TMCC1, TMCC2, TMCC3, TMCO1, TMCO2, TMCO3, TMCO4, TMCO5A, TMCO5B, TMCO6, TMDD1, TMED1, TMED10, TMED2, TMED3, TMED4, TMED5, TMED6, TMED7, TMED9, TMEFF1
39. TMEFF2, TMEM100, TMEM101, TMEM102, TMEM104, TMEM105, TMEM106A, TMEM106B, TMEM106C, TMEM107, TMEM108, TMEM109, TMEM11, TMEM114, TMEM115, TMEM116, TMEM117, TMEM119, TMEM120A, TMEM120B, TMEM121, TMEM123, TMEM125, TMEM126A, TMEM126B, TMEM127, TMEM128, TMEM129, TMEM130, TMEM131, TMEM131L, TMEM132A, TMEM132B, TMEM132C, TMEM132D, TMEM132E, TMEM134, TMEM135, TMEM138, TMEM139, TMEM140, TMEM141, TMEM143, TMEM144, TMEM145, TMEM147, TMEM14A, TMEM14B, TMEM14C, TMEM14DP
40. TMEM14EP, TMEM150A, TMEM150B, TMEM150C, TMEM151A, TMEM151B, TMEM154, TMEM156, TMEM158, TMEM160, TMEM161A, TMEM161B, TMEM163, TMEM164, TMEM165, TMEM167A, TMEM167B, TMEM168, TMEM169, TMEM17, TMEM170A, TMEM170B, TMEM171, TMEM174, TMEM175, TMEM176A, TMEM176B, TMEM177, TMEM178A, TMEM178B, TMEM179, TMEM179B, TMEM18, TMEM181, TMEM182, TMEM183A, TMEM183BP, TMEM184A, TMEM184B, TMEM184C, TMEM185A, TMEM185B, TMEM186, TMEM187, TMEM19, TMEM190, TMEM191A, TMEM191B, TMEM191C, TMEM192
41. TMEM196, TMEM198, TMEM200A, TMEM200B, TMEM200C, TMEM201, TMEM202, TMEM203, TMEM204, TMEM205, TMEM207, TMEM208, TMEM209, TMEM210, TMEM212, TMEM213, TMEM214, TMEM215, TMEM216, TMEM217, TMEM217B, TMEM218, TMEM219, TMEM220, TMEM221, TMEM222, TMEM223, TMEM225, TMEM225B, TMEM229A, TMEM229B, TMEM230, TMEM231, TMEM232, TMEM233, TMEM234, TMEM235, TMEM236, TMEM237, TMEM238, TMEM238L, TMEM239, TMEM240, TMEM241, TMEM242, TMEM243, TMEM244, TMEM245, TMEM247, TMEM248
42. TMEM249, TMEM25, TMEM250, TMEM252, TMEM253, TMEM254, TMEM255A, TMEM255B, TMEM256, TMEM258, TMEM259, TMEM26, TMEM260, TMEM262, TMEM263, TMEM265, TMEM266, TMEM267, TMEM268, TMEM269, TMEM270, TMEM271, TMEM272, TMEM273, TMEM275, TMEM276, TMEM278, TMEM30A, TMEM30B, TMEM30CP, TMEM31, TMEM33, TMEM35A, TMEM35B, TMEM37, TMEM38A, TMEM38B, TMEM39A, TMEM39B, TMEM40, TMEM41A, TMEM41B, TMEM42, TMEM43, TMEM44, TMEM45A, TMEM45B, TMEM47, TMEM50A, TMEM50B
43. TMEM51, TMEM52, TMEM52B, TMEM53, TMEM54, TMEM59, TMEM59L, TMEM60, TMEM61, TMEM62, TMEM63A, TMEM63B, TMEM63C, TMEM64, TMEM65, TMEM67, TMEM68, TMEM69, TMEM70, TMEM71, TMEM72, TMEM74, TMEM74B, TMEM78, TMEM79, TMEM80, TMEM81, TMEM82, TMEM86A, TMEM86B, TMEM87A, TMEM87B, TMEM88, TMEM89, TMEM8B, TMEM9, TMEM91, TMEM92, TMEM94, TMEM95, TMEM97, TMEM98, TMEM9B, TMIE, TMIGD1, TMIGD2, TMIGD3, TMPO, TMPPE, TMPRSS11A
44. TMPRSS11B, TMPRSS11D, TMPRSS11E, TMPRSS11F, TMPRSS12, TMPRSS13, TMPRSS15, TMPRSS2, TMPRSS3, TMPRSS4, TMPRSS5, TMPRSS6, TMPRSS7, TMPRSS9, TMTC1, TMTC2, TMTC3, TMTC4, TMUB1, TMUB2, TMX1, TMX2, TMX3, TMX4, TNF, TNFRSF10A, TNFRSF10B, TNFRSF10D, TNFRSF11A, TNFRSF12A, TNFRSF13B, TNFRSF13C, TNFRSF14, TNFRSF17, TNFRSF18, TNFRSF19, TNFRSF1A, TNFRSF1B, TNFRSF21, TNFRSF25, TNFRSF4, TNFRSF8, TNFRSF9, TNFSF10, TNFSF11, TNFSF12, TNFSF13B, TNFSF14, TNFSF15, TNFSF18
45. TNFSF4, TNFSF8, TNFSF9, TNMD, TOMM20, TOMM20L, TOMM22, TOMM5, TOMM7, TOMM70, TOMT, TOR1AIP1, TOR1AIP2, TOR4A, TP53I11, TP53I13, TPBG, TPBGL, TPCN1, TPCN2, TPO, TPRA1, TPSG1, TPST1, TPST2, TPTE, TPTE2, TRA, TRABD2A, TRABD2B, TRAC, TRAF3IP3, TRAM1, TRAM1L1, TRAM2, TRARG1, TRAT1, TRB, TRBC1, TRBC2, TRDC, TRDN, TREM1, TREM2, TREML1, TREML2, TRGC1, TRGC2, TRHDE, TRHR
46. TRIL, TRIM13, TRIM59, TRIQK, TRPA1, TRPC1, TRPC3, TRPC4, TRPC5, TRPC6, TRPC7, TRPM1, TRPM2, TRPM3, TRPM4, TRPM5, TRPM6, TRPM7, TRPM8, TRPV1, TRPV2, TRPV3, TRPV4, TRPV5, TRPV6, TSBP1, TSHR, TSNARE1, TSPAN1, TSPAN10, TSPAN11, TSPAN12, TSPAN13, TSPAN14, TSPAN15, TSPAN16, TSPAN17, TSPAN18, TSPAN19, TSPAN2, TSPAN3, TSPAN31, TSPAN32, TSPAN33, TSPAN4, TSPAN5, TSPAN6, TSPAN7, TSPAN8, TSPAN9
47. TSPO, TSPO2, TTMP, TTTY13, TTYH1, TTYH2, TTYH3, TUG1, TUNAR, TUSC3, TVP23A, TVP23B, TVP23C, TXNDC11, TXNDC15, TYR, TYRO3, TYROBP, TYRP1, UBAC2, UBE2J1, UBE2J2, UBIAD1, UBR3, UBXN8, UCP1, UCP2, UCP3, UGCG, UGT1A1, UGT1A10, UGT1A3, UGT1A4, UGT1A5, UGT1A6, UGT1A7, UGT1A8, UGT1A9, UGT2A1, UGT2A2, UGT2A3, UGT2B10, UGT2B11, UGT2B15, UGT2B17, UGT2B28, UGT2B4, UGT2B7, UGT3A1, UGT3A2
48. UGT8, UMODL1, UNC50, UNC5A, UNC5B, UNC5C, UNC5CL, UNC5D, UNC79, UNC80, UNC93A, UNC93B1, UPK1A, UPK1B, UPK2, UPK3A, UPK3B, UPK3BL1, UPK3BL2, UQCC3, UQCC4, UQCC5, UQCC6, UQCR10, UQCR11, UQCRFS1, UQCRFS1P1, UQCRQ, USE1, USH2A, USP19, USP30, UST, UTS2R, UXS1, VAMP1, VAMP2, VAMP3, VAMP4, VAMP5, VAMP7, VAMP8, VANGL1, VANGL2, VAPA, VAPB, VASN, VCAM1, VDAC1, VDAC2
49. VDAC3, VEZT, VIPR1, VIPR2, VKORC1, VKORC1L1, VLDLR, VMA12, VMA21, VMP1, VN1R1, VN1R17P, VN1R2, VN1R3, VN1R4, VN1R5, VOPP1, VPS35L, VRK2, VSIG1, VSIG10, VSIG10L, VSIG10L2, VSIG2, VSIG4, VSIG8, VSIR, VSTM1, VSTM2B, VSTM4, VSTM5, VTCN1, VTI1A, VTI1B, WBP1L, WDR83OS, WFS1, WLS, WSCD1, WSCD2, XBP1, XCR1, XG, XK, XKR3, XKR4, XKR5, XKR6, XKR7, XKR8
50. XKR9, XKRX, XKRY, XPR1, XXYLT1, XYLT1, XYLT2, YIF1A, YIF1B, YIPF1, YIPF2, YIPF3, YIPF4, YIPF5, YIPF6, YIPF7, YME1L1, YWHAH-AS1, ZACN, ZAN, ZDHHC1, ZDHHC11, ZDHHC11B, ZDHHC12, ZDHHC13, ZDHHC14, ZDHHC15, ZDHHC16, ZDHHC17, ZDHHC18, ZDHHC19, ZDHHC2, ZDHHC20, ZDHHC21, ZDHHC22, ZDHHC23, ZDHHC24, ZDHHC3, ZDHHC4, ZDHHC5, ZDHHC6, ZDHHC7, ZDHHC8, ZDHHC9, ZFPL1, ZFYVE27, ZMPSTE24, ZNF593OS, ZNRF3, ZNRF4
51. ZP1, ZP2, ZP3, ZP4, ZPLD1

Category: transmembrane (part 2 of 2)